Organisms with evidence: Pseudomonas nitroreducens, Paenibacillus sp. JJ-1b, Comamonas testosteroni CNB-1, Pseudomonas putida, Pseudomonas fluorescens, Pseudomonas sp. AP3, Rhizorhabdus wittichii RW1
Source: MetaCyc
The source copy stores no step order; order and directions below are inferred from shared metabolites.

Reactions in order:
1. 2,2'-dihydroxybiphenyl + oxygen + NADH + H+ => 2,2',3-trihydroxybiphenyl + H2O + NAD+ (EC 1.14.13.44)
   enzyme: 2,2'-hydroxybiphenyl monooxygenase [Pseudomonas nitroreducens], encoded by hbpA (O06647); cofactors: FAD
2. 2,2',3-trihydroxybiphenyl + oxygen + NADH + H+ => 2,2',3,3'-tetrahydroxybiphenyl + NAD+ + H2O (EC 1.14.13.-)
   enzyme: 2,2',3-trihydroxybiphenyl monooxygenase [Pseudomonas nitroreducens], encoded by hbpA (O06647); cofactors: FAD
3. 2,2',3,3'-tetrahydroxybiphenyl + oxygen => (2Z,2E)-2-hydroxy-6-oxo-6-(2,3-dihydroxyphenyl)-hexa-2,4-dienoate + H+ (EC 1.13.11.-)
   enzyme: 2,2',3,3'-tetrahydroxybiphenyl-1,2-dioxygenase [Pseudomonas nitroreducens], encoded by hbpC (O06646)
4. (2Z,2E)-2-hydroxy-6-oxo-6-(2,3-dihydroxyphenyl)-hexa-2,4-dienoate + H2O => 2,3-dihydroxybenzoate + (2Z)-2-hydroxypenta-2,4-dienoate + H+ (EC 3.7.1.8)
   enzyme: 2-hydroxy-6-oxo-6-(2,3-dihydroxyphenyl)-hexa-2,4-dienoate hydrolase [Pseudomonas nitroreducens], encoded by hbpD (O06648)
5. 2,3-dihydroxybenzoate + oxygen + NADH + 2 H+ => pyrogallol + NAD+ + H2O + CO2 (EC 1.14.13.-)
   enzyme: 2,3-dihydrobenzoate monooxygenase, gene not recorded (protein salicylate monooxygenase)
6. oxygen + pyrogallol => (2Z,4E)-2-hydroxyhexa-2,4-dienedioate + 2 H+ (EC 1.13.11.35)
   enzyme: pyrogallol dioxygenase, gene not recorded
7. (2Z,4E)-2-hydroxyhexa-2,4-dienedioate <=> (3E)-2-oxohex-3-enedioate (EC 5.3.2.6)
   enzyme: 4-oxalocrotonate tautomerase [Paenibacillus sp. JJ-1b], encoded by praC (C4TP07)
   enzyme: 2-hydroxymuconate tautomerase [Comamonas testosteroni], encoded by cnbG (Q38M36)
   enzyme: 2-hydroxymuconate tautomerase [Pseudomonas putida], encoded by xylH (Q01468)
   enzyme: 4-oxalocrotonate tautomerase, gene not recorded (protein 4-oxalocrotonate tautomerase subunit); inhibited by tiron, 2-oxopent-4-enoate, p-chloromercuribenzoate, iodoacetate, 2-oxovalerate, Zn2+, Mg2+, oxaloacetate, Ca2+, Mn2+, K+
8. (3E)-2-oxohex-3-enedioate + H+ => (2Z)-2-hydroxypenta-2,4-dienoate + CO2 (EC 4.1.1.77)
   enzyme: 2-oxo-3-hexenedioate decarboxylase [Comamonas testosteroni], encoded by cnbF (Q38M37)
   enzyme: 2-oxo-3-hexenedioate decarboxylase [Pseudomonas putida], encoded by xylI (P49155)
   enzyme: 2-oxo-3-hexenedioate decarboxylase, gene not recorded; cofactors: Mg2+; inhibited by Fe2+, Mn2+, tiron, N-ethylmaleimide, iodoacetate, ferricyanide, p-chloromercuribenzoate, Co2+
   enzyme: 2-oxo-3-hexenedioate decarboxylase [Paenibacillus sp. JJ-1b], encoded by praD (C4TP06)
   enzyme: 2-oxo-3-hexenedioate decarboxylase [Pseudomonas fluorescens], encoded by nbaG (Q83V28)
   enzyme: 2-oxo-3-hexenedioate decarboxylase [Pseudomonas sp. AP3], encoded by amnE (Q9KWS3); cofactors: Mg2+, Mn2+; inhibited by Ag+, Fe2+, Fe3+, Cu2+
9. 2,2',3-trihydroxybiphenyl + oxygen => (2Z,2E)-2-hydroxy-6-oxo-6-(2-hydroxyphenyl)-hexa-2,4-dienoate + H+ (EC 1.13.11.-)
   enzyme: 2,2',3-trihydroxybiphenyl-1,2-dioxygenase [Pseudomonas nitroreducens], encoded by hbpC (O06646)
   enzyme: 2,2',3-trihydroxybiphenyl dioxygenase, gene not recorded
   enzyme: 2,2',3-trihydroxybiphenyl dioxygenase [Sphingomonas wittichii], encoded by dbfB
   follows step 1
10. (2Z,2E)-2-hydroxy-6-oxo-6-(2-hydroxyphenyl)-hexa-2,4-dienoate + H2O => (2Z)-2-hydroxypenta-2,4-dienoate + salicylate + H+ (EC 3.7.1.8)
   enzyme: 2-hydroxy-6-oxo-6-phenyl-2,4-hexadienoic acid hydrolase, gene not recorded (protein H1 subunit of 2-hydroxy-6-oxo-6-phenyl-2,4-hexadienoic acid hydrolase + H2 subunit of 2-hydroxy-6-oxo-6-phenyl-2,4-hexadienoic acid hydrolase)
   enzyme: 2-hydroxy-6-oxo-6-(2-hydroxyphenyl)-hexa-2,4-dienoate hydrolase [Pseudomonas nitroreducens], encoded by hbpD (O06648)

Genes (12): hbpA, hbpC, hbpD, praC, cnbG, xylH, cnbF, xylI, praD, nbaG, amnE, dbfB

Pathway name: 2,2'-dihydroxybiphenyl degradation

Identifier: PWY-7009
Pathway class: Aromatic Compound Degradation
Expected taxonomic range: Bacteria
